(2R)-hydroxybutanoate + FAD + H(+) = 2-oxobutanoate + FADH2
Rhea reaction RHEA:82483

Left side:
- (2R)-hydroxybutanoate [(R)-2-hydroxybutyrate]: CHEBI:232384; formula C4H7O3, charge -1; SMILES CC[C@@H](O)C(=O)[O-]
- FAD [FAD(3−)]: CHEBI:57692; formula C27H30N9O15P2, charge -3; SMILES Cc1cc2nc3c(=O)[n-]c(=O)nc-3n(C[C@H](O)[C@H](O)[C@H](O)COP(=O)([O-])OP(=O)([O-])OC[C@H]3O[C@@H](n4cnc5c(N)ncnc54)[C@H](O)[C@@H]3O)c2cc1C
- H(+) [hydron]: CHEBI:15378; formula H, charge 1; SMILES [H+]
Right side:
- 2-oxobutanoate: CHEBI:16763; formula C4H5O3, charge -1; SMILES CCC(=O)C(=O)[O-]
- FADH2 [FADH2(2−)]: CHEBI:58307; formula C27H33N9O15P2, charge -2; SMILES Cc1cc2c(cc1C)N(C[C@H](O)[C@H](O)[C@H](O)COP(=O)([O-])OP(=O)([O-])OC[C@H]1O[C@@H](n3cnc4c(N)ncnc43)[C@H](O)[C@@H]1O)c1[nH]c(=O)[nH]c(=O)c1N2
Reaction SMILES (left to right): CC[C@@H](O)C(=O)[O-].CC1=CC2=C(C=C1C)N(C[C@H](O)[C@H](O)[C@H](O)COP(=O)([O-])OP(=O)([O-])OC[C@H]1O[C@@H](N3C=NC4=C3N=CN=C4N)[C@H](O)[C@@H]1O)C1=NC(=O)[N-]C(=O)C1=N2.[H+]>>CCC(=O)C(=O)[O-].CC1=CC2=C(C=C1C)N(C[C@H](O)[C@H](O)[C@H](O)COP(=O)([O-])OP(=O)([O-])OC[C@H]1O[C@@H](N3C=NC4=C3N=CN=C4N)[C@H](O)[C@@H]1O)C1=C(N2)C(=O)NC(=O)N1
Status: approved, chemically balanced.
Gene Ontology function: GO:0140174 (2R)-2-hydroxycarboxylate dehydrogenase activity
Specific form of: a (2R)-2-hydroxycarboxylate + FAD + H(+) = a 2-oxocarboxylate + FADH2 (RHEA:82511)

Enzymes curated in Swiss-Prot (3 proteins, 3 organisms):
- Mus musculus (Mouse): Ldhd, D-lactate dehydrogenase, mitochondrial (Q7TNG8; physiological direction left-to-right; experimental; PMID:37863926)
- Danio rerio (Zebrafish) (Brachydanio rerio): ldhd, D-lactate dehydrogenase, mitochondrial (F1QXM5; physiological direction left-to-right; by similarity)
- Homo sapiens (Human): LDHD, D-lactate dehydrogenase, mitochondrial (Q86WU2; physiological direction left-to-right; by similarity)

Literature: PMID:37863926
